MNXR164971: reaction in the MetaNetX namespace

Reaction: a [histone H4] N6,N6-dimethyl-L-lysine-20 + formaldehyde + CO2 + succinate = a [histone H4] N6,N6,N6-trimethyl-L-lysine-20 + 2-oxoglutarate + O2
Mass and charge balanced.
Compounds:
- a [histone H4] N6,N6-dimethyl-L-lysine-20 (MNXM1089760; metacycM:Histone-H4-K20m2), C8H17N2O*2, charge 1, SMILES [*]N[C@@H](CCCC[NH+](C)C)C([*])=O
- formaldehyde (MNXM1364673; chebi:16842), CH2O, charge 0, SMILES [H]C([H])=O
- CO2 (MNXM13; chebi:16526), CO2, charge 0, SMILES O=C=O
- succinate (MNXM25; chebi:30031), C4H4O4, charge -2, SMILES O=C([O-])CCC(=O)[O-]
- a [histone H4] N6,N6,N6-trimethyl-L-lysine-20 (MNXM1089761; metacycM:Histone-H4-K20m3), C9H19N2O*2, charge 1, SMILES [*]N[C@@H](CCCC[N+](C)(C)C)C([*])=O
- 2-oxoglutarate (MNXM1368744; chebi:16810), C5H4O5, charge -2, SMILES O=C([O-])CCC(=O)C(=O)[O-]
- O2 (MNXM735438; chebi:15379), O2, charge 0, SMILES O=O

The same reaction in each source database:
- MetaCyc RXN-20627: a [histone H4] N6,N6,N6-trimethyl-L-lysine-20 + 2-oxoglutarate + dioxygen => a [histone H4] N6,N6-dimethyl-L-lysine-20 + formaldehyde + succinate + CO2
